A compound

Properties
Formula: C21H28F2O2
Exact mass: 350.2057
Mol weight: 350.4426

This compound is 4,4-Difluoropregn-5-ene-3,20-dione.
KEGG compound C15152

Cross-references
PubChem: 17396149
ChEBI: 79670
NIKKAJI: J2.793.143J
